Awat2, acyl-CoA wax alcohol acyltransferase 2 (Rattus norvegicus)
============================================================

Lipid-related gene in the LIPID MAPS Proteome Database (LMP013213). Gene ID 302425. UniProt D4A598.

Synonyms: Dgat2l4; RGD1565111;
Alternate names: acyl-CoA wax alcohol acyltransferase 2; diacylglycerol O-acyltransferase 2-like 4;
Map Location: Xq31
KEGG pathways: Retinol metabolism; Vitamin digestion and absorption
GO function: transferase activity, transferring acyl groups other than amino-acyl groups (IEA)
GO process: wax biosynthetic process (IEA)
GO component: endoplasmic reticulum membrane (IEA)
Domains: Diacylglycerol acyltransferase